MNXR179016: TRANS-RXNAVI-27596.ce.brachyexp.CPD-10235_CPD-10235

Reaction: PMF [side 1] + xylogalacturonan [side 2] = PMF [side 2] + xylogalacturonan [side 1]
Mass and charge balanced. Transport between compartments.
Compounds:
- PMF (MNXM01; mnx:PMF), H, charge 1, SMILES [H+]
- xylogalacturonan (MNXM732723; seedM:cpd28726)

The same reaction in each source database:
- ModelSEED rxn29831 (TRANS-RXNAVI-27596.ce.brachyexp.CPD-10235_CPD-10235): H+ [inside] + xylogalacturonan [outside] = H+ [outside] + xylogalacturonan [inside]
